Organism: Homo sapiens
Cofactors: Heme
EC: 1.14.14.1

Function
Cytochromes P450 are a group of heme-thiolate monooxygenases. In liver microsomes, this enzyme is involved in an NADPH-dependent electron transport pathway. It oxidizes a variety of structurally unrelated compounds, including steroids, fatty acids, and xenobiotics. In the epoxidation of arachidonic acid it generates only 14,15- and 11,12-cis-epoxyeicosatrienoic acids. It is the principal enzyme responsible for the metabolism the anti-cancer drug paclitaxel (taxol).

Reactions catalysed
Caffeine + NADH + Oxygen => Theophylline + NAD + Water + Formaldehyde
15(S)-HPETE + Oxygen => 11H-14,15-EETA + Water
11H-14,15-EETA + Oxygen => 11,14,15-THETA + Water
15(S)-HPETE + Oxygen => 15H-11,12-EETA + Water
15H-11,12-EETA + Oxygen => 11,12,15-THETA + Water
Arachidonic acid + Oxygen => 16(R)-HETE + Water
Cyclophosphamide + Oxygen + NADPH + Hydrogen Ion => 4-Hydroxycyclophosphamide + Water + NADP
Ifosfamide + Oxygen + NADPH + Hydrogen Ion => 4-Hydroxyifosfamide + Water + NADP
Methadone => 2-ethyl-1,5-dimethyl-3,3-diphenylpyrrolinium (EDDP)
Carbamazepine + Oxygen + NADH + Hydrogen Ion => Carbamazepine-10,11-epoxide + Water + NAD
Ibuprofen + Oxygen + NADPH + Hydrogen Ion => 2-Hydroxyibuprofen + Water + NADP
Ibuprofen + Oxygen + NADPH + Hydrogen Ion => 3-Hydroxyibuprofen + Water + NADP
Caffeine + Oxygen + Water => 1,3,7-Trimethyluric acid + Hydrogen peroxide
Mycophenolic acid + Oxygen + NADH => 6-O-Desmethyl-mycophenolic acid + Formaldehyde + NAD + Water
Rosiglitazone + Oxygen + NADH => N-desmethylrosiglitazone + Formaldehyde + NAD + Water
Rosiglitazone + Oxygen + NADPH + Hydrogen Ion => para-hydroxyrosiglitazone + Water + NADP
ortho-hydroxyrosiglitazone => o-O-glucuronide rosiglitazone
Rosiglitazone + Oxygen + NADPH + Hydrogen Ion => ortho-hydroxyrosiglitazone + Water + NADP
Phenytoin arene-oxide + Water => Phenytoin dihydrodiol

Enzyme or complex: Cytochrome P450 2C8 (CYP2C8, UniProt P10632)